Cystine transporter (ERS1, YCR075C, UniProt P17261); also called ERD suppressor, Transmembrane protein ERS1

Organism: Saccharomyces cerevisiae S288C
Location: Endosome membrane; Multi-pass membrane protein. Vacuole membrane; Multi-pass membrane protein
General function: Involved in L-cystine transmembrane transporter activity
Specific function: Transport cystine out of vacuoles/endodomes

Metabolites
hydron; L-Cystine

References
PMID 2186379, PMID 1574125, PMID 15885099